Signaling pathway of the Akt + diuron-induced glioma
Diuron exposure and Akt overexpression promote glioma formation through DNA hypomethylation. Joséphine Briand, et al. Clin Epigenetics. 2019;11:159. PMC6854743, F8

Automatic matches of the figure's words to Homo sapiens gene names (unchecked): UHRF1, PCNA, DNMT1
